MTOR Signaling in Cardiovascular Disease to Target Acute and Chronic Inflammation
Modulation of mTOR Signaling in Cardiovascular Disease to Target Acute and Chronic Inflammation. Madlen Kaldirim, et al. Front Cardiovasc Med. 2022;9:907348. PMC9280721, F1

Main signaling pathways in mTORc1 and mTORc2. The mTOR signaling pathway is a central mediator between nutrient abundance and growth stimuli on the one hand and proliferation, metabolism and cell survival on the other hand. mTORc1 and mTORc2 are both complexes consisting of the protein mTOR and further necessary proteins assembling around mTOR. DEPTOR and PRAS40 impede mTORc1-activity and DEPTOR negatively affects mTORc2-activity. Upstream activation is reached after stimulation by growth signals/IGF1 or insulin via PI3K and AKT or independent of AKT via Ras/Erk-pathway. High abundance of nutrients like amino acids, glucose, lipids and high energy levels stimulate mTORc1 directly or indirectly. Hindering circumstances like hypoxia can inhibit the mTORc1 complex by stimulation of the inhibitory protein REDD1. Downstream targets of mTORc1 involve the proteins 4EBP1 and S6K to induce lipid and protein synthesis and block autophagy and lysosome biogenesis. mTORc2 can regulate cell survival, cytoskeletal architecture and metabolism by modulating SGK1 and PKC.

Candidate Homo sapiens genes, from OCR of the figure and alias matching: TTI1, DEPTOR, MTOR, MLST8, SGK1, TSC2, TSC1
